(R)-1,2-Propanediol (cpd01861) in ModelSEED biochemistry

formula C3H8O2, charge 0, mass 76.0; SMILES C[C@@H](O)CO; InChIKey DNIAPMSPPWPWGF-GSVOUGTGSA-N

Synonyms: (2R)-propane-1,2-diol; (R)-propane-1,2-diol; (R)-Propane-1,2-diol; (R)-Propylene glycol; D-1,2-propanediol; R-1,2-PROPANEDIOL

KEGG C02912; MetaCyc CPD-8891; ChEBI 28972; BiGG 12ppd__R

Formed in:
- (R)-1,2-Propanediol [inside] <=> (R)-1,2-Propanediol [outside] (rxn07919)
- NADH + H+ + Acetol <=> NAD + (R)-1,2-Propanediol (rxn08122)
Consumed in:
- NAD + (R)-1,2-Propanediol <=> NADH + H+ + D-Lactaldehyde (rxn02209, EC 1.1.1.77)
- (R)-1,2-Propanediol => H2O + Propanal (rxn15324, EC 4.2.1.28)
- NADP + (R)-1,2-Propanediol <=> NADPH + H+ + D-Lactaldehyde (rxn15346, EC 1.1.1.21, 1.1.1.71)
- NADP + (R)-1,2-Propanediol <=> NADPH + H+ + L-Lactaldehyde (rxn36304, EC 1.1.1.71)
- NAD + (R)-1,2-Propanediol <=> NADH + H+ + L-Lactaldehyde (rxn36305, EC 1.1.1.71)
- NADP + (R)-1,2-Propanediol <=> NADPH + 3 H+ + 2-Oxopropanal (rxn36306, EC 1.1.1.71)
- NAD + (R)-1,2-Propanediol <=> NADH + 3 H+ + 2-Oxopropanal (rxn36307, EC 1.1.1.71)